Abl2
Mus musculus, iPTMnet

Note: the organism is that of the substrates

Substrates (phosphorylation sites) (2):
- Abl2 (ABL proto-oncogene 2, non-receptor tyrosine kinase): Y272 (UniProt); Y568 (UniProt); Y684 (UniProt); PMID 12748290
- Crk (Crk proto-oncogene, adaptor protein): Y221 (SIGNOR); PMID 15886098
